Relations of Homo sapiens ACE in PhosphoSitePlus, through Pathway Commons

ACE has its phosphorylation controlled by CSNK2A1 [PMID 12386153, 14615289, 15569856, 16186248, 16476786, 21901117 and 1 more].